HsiJ2 (hsiJ2, PA1667)

Organism: Pseudomonas aeruginosa PAO1
Location: Cytoplasmic
General function: protein secretion by the type VI secretion system, protein secretion by the type VI secretion system